Organism: Aliarcobacter butzleri (strain RM4018) (Arcobacter butzleri)

Sub-pathway: (R)-pantoate from 3-methyl-2-oxobutanoate
Step 1 of 2: 3-methyl-2-oxobutanoate hydroxymethyltransferase, gene panB (Abu_1775), UniProt A8EVP8, EC 2.1.2.11
  (6R)-5,10-methylene-5,6,7,8-tetrahydrofolate + 3-methyl-2-oxobutanoate + H2O = 2-dehydropantoate + (6S)-5,6,7,8-tetrahydrofolate [RHEA:11824]
  Cofactors: Mg(2+)
  Location: Cytoplasm
  Evidence for the pathway: by sequence model

Sub-pathway: beta-alanine from L-aspartate
Step 1 of 1: Aspartate 1-decarboxylase, gene panD (Abu_0428), UniProt A8ERX9, EC 4.1.1.11
  L-aspartate + H(+) = beta-alanine + CO2 [RHEA:19497]
  Cofactors: pyruvate
  Location: Cytoplasm
  Evidence for the pathway: by sequence model

Sub-pathway: (R)-pantothenate from (R)-pantoate and beta-alanine
Step 1 of 1: Pantothenate synthetase, gene panC (Abu_0215), UniProt A8ERB8, EC 6.3.2.1
  (R)-pantoate + beta-alanine + ATP = (R)-pantothenate + AMP + diphosphate + H(+) [RHEA:10912]
  Location: Cytoplasm
  Evidence for the pathway: by sequence model

Pathway: (R)-pantothenate biosynthesis (cofactor biosynthesis) in Aliarcobacter butzleri (strain RM4018) (Arcobacter butzleri).
